MNXR96362: Benzyl alcohol dehydrogenase

Reaction: NADH + H(+) + benzaldehyde = benzyl alcohol + NAD(+)
Mass and charge balanced.
EC numbers: 1.1.1.1 (alcohol dehydrogenase); 1.1.1.21 (aldose reductase); 1.1.1.90 (aryl-alcohol dehydrogenase)

The same reaction in each source database:
- BiGG BZALDH (Benzyl alcohol dehydrogenase): H+ + Nicotinamide adenine dinucleotide - reduced + Benzaldehyde = Nicotinamide adenine dinucleotide + Benzyl alcohol
- KEGG R01487 (aromatic alcohol:NAD+ oxidoreductase): Aromatic primary alcohol + NAD+ <=> Aromatic aldehyde + NADH + H+
- KEGG R01763 (benzyl alcohol:NAD+ oxidoreductase): Benzyl alcohol + NAD+ <=> Benzaldehyde + NADH + H+
- MetaCyc BENZYL-ALC-DEHYDROGENASE-RXN: benzyl alcohol + NAD+ <=> H+ + benzaldehyde + NADH
- Rhea 64696: benzyl alcohol + NAD(+) = benzaldehyde + NADH + H(+)
- SABIO-RK 1862: NAD+ + Benzyl alcohol = NADH + H+ + Benzaldehyde
- ModelSEED rxn01293 (Aromatic alcohol:NAD+ oxidoreductase; Benzyl alcohol:NAD+ oxidoreductase; R01487; benzyl alcohol dehydrogenase): NAD + Phenylcarbinol = NADH + H+ + Benzaldehyde
- ModelSEED rxn14095 (Aromatic alcohol:NAD+ oxidoreductase): NAD + Aromatic primary alcohol = NADH + H+ + Aromatic aldehyde
